MNXR148228: 7-deoxyloganin,NADPH:oxygen oxidoreductase (7a-hydroxylating)

Reaction: loganin + NADP(+) + H2O = H(+) + 7-deoxyloganin + O2 + NADPH
Mass and charge balanced.
Compounds:
- loganin (MNXM1570; chebi:15771), C17H26O10, charge 0, SMILES COC(=O)C1=CO[C@@H](O[C@@H]2O[C@H](CO)[C@@H](O)[C@H](O)[C@H]2O)[C@@H]2[C@@H](C)[C@@H](O)C[C@H]12
- NADP(+) (MNXM5; chebi:58349), C21H25N7O17P3, charge -3, SMILES NC(=O)C1=CC=C[N+]([C@@H]2O[C@H](COP(=O)([O-])OP(=O)([O-])OC[C@H]3O[C@@H](N4C=NC5=C4N=CN=C5N)[C@H](OP(=O)([O-])[O-])[C@@H]3O)[C@@H](O)[C@H]2O)=C1
- H2O (WATER; mnx:WATER), H2O, charge 0, SMILES [H]O[H]
- H(+) (MNXM1; mnx:PROTON), H, charge 1, SMILES [H+]
- 7-deoxyloganin (MNXM6965; chebi:18370), C17H26O9, charge 0, SMILES COC(=O)C1=CO[C@@H](O[C@@H]2O[C@H](CO)[C@@H](O)[C@H](O)[C@H]2O)[C@H]2[C@@H]1CC[C@@H]2C
- O2 (MNXM735438; chebi:15379), O2, charge 0, SMILES O=O
- NADPH (MNXM738702; chebi:57783), C21H26N7O17P3, charge -4, SMILES NC(=O)C1=CN([C@@H]2O[C@H](COP(=O)([O-])OP(=O)([O-])OC[C@H]3O[C@@H](N4C=NC5=C4N=CN=C5N)[C@H](OP(=O)([O-])[O-])[C@@H]3O)[C@@H](O)[C@H]2O)C=CC1
EC numbers: 1.14.13.74 (Transferred entry: 1.14.14.85)

The same reaction in each source database:
- ModelSEED rxn02537 (7-deoxyloganin,NADPH:oxygen oxidoreductase (7a-hydroxylating); 7-deoxyloganin 7-hydroxylase; 7-deoxyloganin,NADPH:oxygen oxidoreductase (7alpha-hydroxylating); R03556): NADPH + O2 + H+ + Deoxyloganin = H2O + NADP + Loganin
- ModelSEED rxn17096 (7-deoxyloganin,NADPH:oxygen oxidoreductase (7alpha-hydroxylating); 1.14.13.74-RXN.v; 7-deoxyloganin 7-hydroxylase; 7-deoxyloganin,NADPH:oxygen oxidoreductase (7a-hydroxylating)): NADPH + O2 + H+ + Deoxyloganin = H2O + NADP + Loganin
